ModelSEED biochemistry: compounds

ferricrocin (cpd48286): formula C28H44FeN9O13, charge 0, mass 770.555; SMILES CC1=[O+][Fe-3]2345[O]N1CCC[C@@H]1NC(=O)CNC(=O)[C@H](CO)NC(=O)CNC(=O)[C@H](CCCN([O]2)C(C)=[O+]3)NC(=O)[C@H](CCCN([O]4)C(C)=[O+]5)NC1=O; InChIKey CDMOUODSXHSRTR-JZVQUOAUSA-N; MetaCyc CPD-25891
tryptamine adenosine phosphoramidate monoester (cpd48287): MetaCyc CPD0-2708
pyrrolomycin I (cpd48288): formula C12H7Cl4NO2, charge 0, mass 339.005; SMILES COc1c(Cl)cc(Cl)cc1C(=O)c1cc(Cl)c(Cl)[nH]1; InChIKey VREXHRJVYHCJKY-UHFFFAOYSA-N; MetaCyc CPD-24073
FAD-N5-oxide (cpd48290): formula C27H31N9O16P2, charge -2, mass 800.548; SMILES Cc1cc2c(cc1C)[n+](=O)c1c(=O)[nH]c(=O)[n-]c1n2C[C@H](O)[C@H](O)[C@H](O)COP(=O)([O-])OP(=O)([O-])OC[C@H]1O[C@@H](n2cnc3c(N)ncnc32)[C@H](O)[C@@H]1O; InChIKey KAFMIYRNXPHCDK-UYBVJOGSSA-L; MetaCyc CPD-22328
(R)-1-phenylethane-1,2-diol (cpd48291): formula C8H10O2, charge 0, mass 138.166; SMILES OC[C@H](O)c1ccccc1; InChIKey PWMWNFMRSKOCEY-QMMMGPOBSA-N; synonyms (R)-(-)-1-Phenyl-1,2-ethanediol; (R)-1-phenyl-1,2-ethanediol; styrene glycol; MetaCyc CPD-22736
1,3,3'-tri-O-methyl-4alpha-mannobiose (cpd48292): formula C15H28O11, charge 0, mass 384.38; SMILES CO[C@H]1O[C@H](CO)[C@@H](O[C@H]2O[C@H](CO)[C@@H](O)[C@H](OC)[C@@H]2O)[C@H](OC)[C@@H]1O; InChIKey GJVGVCRJQPOURF-YTQXWLIKSA-N; synonyms 4-O-(3-O-methyl-alpha-D-mannopyranosyl)-1,3-O-dimethyl-alpha-D-mannopyranose; MetaCyc CPD-22679; reaction: S-Adenosyl-L-methionine + 3,3'-di-O-methyl-4alpha-mannobiose <=> S-Adenosyl-homocysteine + H+ + 1,3,3'-tri-O-methyl-4alpha-mannobiose (rxn57062)
1L-myo-inositol 1-monophosphate (cpd48293): MetaCyc CPD0-2684
4alpha-mannobiose (cpd48294): formula C12H22O11, charge 0, mass 342.299; SMILES OC[C@H]1O[C@H](O[C@H]2[C@H](O)[C@H](O)C(O)O[C@@H]2CO)[C@@H](O)[C@@H](O)[C@@H]1O; InChIKey GUBGYTABKSRVRQ-VQCGNKTKSA-N; synonyms 4-O-(alpha-D-mannopyranosyl)-D-mannopyranose; alpha-D-mannopyranosyl-(1->4)-D-mannopyranose; MetaCyc CPD-22680
(3S,4S)-4-amino-3-hydroxytetradecanoate (cpd48296): formula C14H29NO3, charge 0, mass 259.388; SMILES CCCCCCCCCC[C@H]([NH3+])[C@@H](O)CC(=O)[O-]; InChIKey HPENPQAENXGZGR-STQMWFEESA-N; MetaCyc CPD-25983
6"-O-malonylliquiritin (cpd48297): formula C24H23O12, charge -1, mass 503.438; SMILES O=C([O-])CC(=O)OC[C@H]1O[C@@H](Oc2ccc([C@@H]3CC(=O)c4ccc(O)cc4O3)cc2)[C@H](O)[C@@H](O)[C@@H]1O; InChIKey OYBPBRAHYSHCOA-PWMLDYRISA-M; synonyms liquiritin 6"-malonate; MetaCyc CPD-21637
preakuammicine (cpd48299): formula C21H25N2O3, charge 1, mass 353.44; SMILES C/C=C1/C[NH+]2CC[C@@]34C(=Nc5ccccc53)[C@@](CO)(C(=O)OC)[C@H]1C[C@H]24; InChIKey DSOCELULQRKOMA-OQTQPSEISA-O; synonyms methyl (16alpha,19E)-16-(hydroxymethyl)-1,2-didehydrocur-19-en-17-oate; MetaCyc CPD-21547
2,2'-dideoxy-alpha,alpha-trehalose (cpd48301): formula C12H22O9, charge 0, mass 310.3; SMILES OC[C@H]1O[C@H](O[C@@H]2C[C@@H](O)[C@H](O)[C@@H](CO)O2)C[C@@H](O)[C@@H]1O; InChIKey MRPCHTRIPMFJBJ-VIJNJTOUSA-N; MetaCyc CPD-22840
6"-O-molonyltectoridin (cpd48302): formula C25H22O14, charge -2, mass 547.448; SMILES COc1c(O[C@@H]2O[C@H](COC(=O)CC(=O)[O-])[C@@H](O)[C@H](O)[C@H]2O)cc2occ(-c3ccc(O)cc3)c(=O)c2c1[O-]; InChIKey ZBHGBXSLAYEIOE-MSPSJXGJSA-L; synonyms tectoridin 6"-malonate; MetaCyc CPD-21640
calycosin 7-O-(6"-O-malonyl)glucoside (cpd48303): formula C25H23O13, charge -1, mass 531.449; SMILES COc1ccc(-c2coc3cc(O[C@@H]4O[C@H](COC(=O)CC(=O)[O-])[C@@H](O)[C@H](O)[C@H]4O)ccc3c2=O)cc1O; InChIKey KNBDAYPNFRHTOM-GOZZSVHWSA-M; MetaCyc CPD-21641
6"-O-malonylsophoricoside (cpd48304): formula C24H20O13, charge -2, mass 516.414; SMILES O=C([O-])CC(=O)OC[C@H]1O[C@@H](Oc2ccc(-c3coc4cc([O-])cc(O)c4c3=O)cc2)[C@H](O)[C@@H](O)[C@@H]1O; InChIKey DMTYKVUZFFJROU-RSEYPYQYSA-L; synonyms sophoricoside 6"-malonate; MetaCyc CPD-21638
streptovaricin B (cpd48305): formula C42H53NO15, charge 0, mass 811.878; SMILES C=c1c2c(O)c3c(O)c(C)c4c(c3c1OC(C)=O)=C(OCO4)/C(C)=C\[C@](C)(O)[C@@H](O)[C@@H](C)C(OC(C)=O)[C@H](C(=O)OC)[C@H](O)[C@H](C)[C@@H](O)[C@H](C)/C=C\C=C(/C)C(=O)N2; InChIKey WIPPTNHAYYGHKT-MKDMNXCWSA-N; MetaCyc CPD-21850
6-amino-6-deoxy-L-glycero-D-galacto-heptonate (cpd48306): formula C7H15NO7, charge 0, mass 225.198; SMILES [NH3+]C(CO)C(O)C(O)C(O)C(O)C(=O)[O-]; InChIKey VPLLYEXGSJYTJP-UHFFFAOYSA-N; synonyms 6-amino-6-deoxy-L-glycero-D-galacto-heptonic acid; destomic acid; MetaCyc CPD-25599
streptovaricin G (cpd48308): formula C40H51NO15, charge 0, mass 785.841; SMILES C=c1c2c(O)c3c(O)c(C)c4c(c3c1OC(C)=O)=C(OCO4)/C(C)=C\[C@](C)(O)[C@@H](O)[C@@H](C)[C@@H](O)[C@H](C(=O)OC)[C@H](O)[C@H](C)[C@@H](O)[C@@](C)(O)/C=C\C=C(/C)C(=O)N2; InChIKey YLOFLSSUQBHUOU-FTPLPDPLSA-N; MetaCyc CPD-21853; reaction: O2 + 2 H+ + 2 Reduced-ferredoxins + streptovaricin C <=> H2O + 2 Oxidized-ferredoxins + streptovaricin G (rxn58161)
damavaricin D (cpd48309): formula C37H46NO12, charge -1, mass 697.778; SMILES COC(=O)[C@@H]1[C@H](O)[C@H](C)[C@@H](O)[C@H](C)/C=C\C=C(/C)C(=O)NC2=C(C)C(=O)c3c(c([O-])c(C)c(O)c3C2=O)C(=O)/C(C)=C\[C@@H](C)[C@@H](O)[C@@H](C)[C@H]1O; InChIKey GLAXBIHFMNSHDS-PZVRZMQLSA-M; MetaCyc CPD-21894
streptovaricin E (cpd48310): formula C40H49NO14, charge 0, mass 767.825; SMILES C=c1c2c(O)c3c(O)c(C)c4c(c3c1OC(C)=O)=C(OCO4)/C(C)=C\[C@](C)(O)[C@@H](O)[C@@H](C)[C@@H](O)[C@H](C(=O)OC)[C@H](O)[C@H](C)C(=O)[C@H](C)/C=C\C=C(/C)C(=O)N2; InChIKey VRTNPIXRAQXKKS-WXOLCXTFSA-N; MetaCyc CPD-21856
7,8-didehydro-28-hydroxy-3-methylprostreptovaricin (cpd48311): formula C36H47NO11, charge 0, mass 669.767; SMILES C=c1c(O)c2c3c(O)c(=C)c(c(O)c3c1O)NC(=O)/C(C)=C/C=C\[C@@H](C)[C@H](O)[C@@H](C)[C@@H](O)[C@@H](C)[C@H](O)[C@H](C)[C@H](O)[C@@](C)(O)/C=C(/C)C2=O; InChIKey VKCQTTOGHPLRDO-CPJUCZEHSA-N; MetaCyc CPD-21900
apimaysin (cpd48313): formula C27H26O13, charge -2, mass 559.502; SMILES C[C@@H]1O[C@@H](O[C@@H]2[C@@H](O)C(=O)[C@@H](C)O[C@H]2c2c([O-])cc3oc(-c4ccc(O)cc4)cc(=O)c3c2[O-])[C@H](O)[C@H](O)[C@H]1O; InChIKey LCQVQAZLYBJMGJ-LUSKEGLYSA-L; MetaCyc CPD-25373
salmochelin S1 (cpd48314): formula C26H29N2O16, charge -1, mass 625.519; SMILES O=C(N[C@@H](COC(=O)[C@H](CO)NC(=O)c1cccc(O)c1O)C(=O)[O-])c1cc([C@@H]2O[C@H](CO)[C@@H](O)[C@H](O)[C@H]2O)cc(O)c1O; InChIKey RBHVQKAOTZBBEL-ASOINDLVSA-M; synonyms O-3-[N-(2,3-dihydroxybenzoyl)-L-seryl]-N-(C-5-deoxy-beta-D-glucosyl-2,3-dihydroxybenzoyl)-L-serine; MetaCyc CPD-21580
1,2,3-butanetriol (cpd48315): formula C4H10O3, charge 0, mass 106.121; SMILES CC(O)C(O)CO; InChIKey YAXKTBLXMTYWDQ-UHFFFAOYSA-N; synonyms 1,2,3-trihydroxybutane; butane-1,2,3-triol; MetaCyc CPD-25336
methoxymaysin (cpd48316): formula C28H28O14, charge -2, mass 589.529; SMILES COc1cc(-c2cc(=O)c3c([O-])c([C@@H]4O[C@H](C)C(=O)[C@H](O)[C@H]4O[C@@H]4O[C@@H](C)[C@H](O)[C@@H](O)[C@H]4O)c([O-])cc3o2)ccc1O; InChIKey OKTXLUXOQRQVRH-QZPHRGBVSA-L; MetaCyc CPD-25374
ansavaricin A (cpd48318): formula C37H47NO13, charge 0, mass 713.777; SMILES C=c1c(NC(=O)/C(C)=C/C=C\[C@@H](C)[C@H]2OC(=O)[C@@H]([C@@H]3O[C@H](C(C)C(=O)OC)[C@@](C)(O)[C@H](O)[C@H]3C)[C@H](O)[C@@H]2C)c(O)c2c(O)c(=C)c(O)cc2c1O; InChIKey NJXLPADESSFZQJ-SAERYZRPSA-N; MetaCyc CPD-21912
protostreptovaricin IV (cpd48323): formula C37H49NO10, charge 0, mass 667.795; SMILES COc1c(C)cc2c3c1C(=O)/C(C)=C\[C@](C)(O)[C@@H](O)[C@@H](C)[C@@H](O)[C@H](C)[C@H](O)[C@H](C)[C@@H](O)[C@H](C)/C=C\C=C(/C)C(=O)NC(=C(C)C3=O)C2=O; InChIKey FCFQQWYUQXFFRV-YDKOOGADSA-N; MetaCyc CPD-21862; reaction: S-Adenosyl-L-methionine + protostreptovaricin III <=> S-Adenosyl-homocysteine + protostreptovaricin IV (rxn57126)
ansavaricin C (cpd48324): formula C37H47NO13, charge 0, mass 713.777; SMILES COC(=O)[C@@H]1[C@H](O)[C@H](C)[C@H](O)[C@H](C)/C=C\C=C(/C)C(=O)Nc2c(O)c3c4c(c(oc4c2C)C(C)[C@H]2O[C@H]1[C@H](C)[C@@H](O)[C@]2(C)O)C(=O)C(C)(O)C3=O; InChIKey LFJYUMJUALTXBI-GFHQBMRKSA-N; MetaCyc CPD-21915
streptovaricin K (cpd48325): formula C42H53NO16, charge 0, mass 827.878; SMILES C=c1c2c(O)c3c(O)c(C)c4c(c3c1OC(C)=O)=C(OCO4)/C(C)=C\[C@](C)(O)[C@@H](O)[C@@H](C)[C@@H](O)[C@H](C(=O)OC)[C@H](O)[C@H](C)[C@@H](OC(C)=O)[C@@](C)(O)/C=C\C=C(/C)C(=O)N2; InChIKey MDJFGKHTQATYAG-JVUQFCDJSA-N; MetaCyc CPD-21855
streptovaricin U (cpd48326): formula C36H50NO10, charge -1, mass 656.792; SMILES C/C(=C\[C@H](C)[C@H](O)[C@@H](C)[C@@H](O)[C@H](C)[C@H](O)[C@H](C)[C@@H](O)[C@H](C)/C=C\C=C(/C)C(=O)Nc1c(C)c(O)c2cc(O)c(C)cc2c1O)C(=O)[O-]; InChIKey HQWJVYBQZHMROX-VQKHBQRKSA-M; MetaCyc CPD-21858
6-O-methyl-28-dehydroxydamavaricin C (cpd48327): formula C38H49NO12, charge 0, mass 711.805; SMILES COC(=O)[C@@H]1[C@H](O)[C@H](C)[C@@H](O)[C@H](C)/C=C\C=C(/C)C(=O)NC2=C(C)C(=O)c3c(c(O)c(C)c(OC)c3C(=O)/C(C)=C\[C@@H](C)[C@@H](O)[C@@H](C)[C@H]1O)C2=O; InChIKey ADYSLUVBNTYVHD-UZIDKVSJSA-N; MetaCyc CPD-21905
diphosphoethanolamine (cpd48328): formula C2H7NO7P2, charge -2, mass 219.027; SMILES [NH3+]CCOP(=O)([O-])OP(=O)([O-])[O-]; InChIKey VOBNSQKMDIOJTQ-UHFFFAOYSA-L; MetaCyc CPD-24528
protostreptovaricin III (cpd48329): formula C36H46NO10, charge -1, mass 653.768; SMILES CC1=C2NC(=O)/C(C)=C/C=C\[C@@H](C)[C@H](O)[C@@H](C)[C@@H](O)[C@@H](C)[C@H](O)[C@H](C)[C@H](O)[C@@](C)(O)/C=C(/C)C(=O)c3c([O-])c(C)cc(c3C1=O)C2=O; InChIKey UIRHEISCQHAHSY-JXIPRUIOSA-M; MetaCyc CPD-21861; reaction: S-Adenosyl-L-methionine + protostreptovaricin III <=> S-Adenosyl-homocysteine + protostreptovaricin IV (rxn57126)
ansavaricin E (cpd48330): formula C36H47NO10, charge 0, mass 653.768; SMILES C/C1=C\C=C/[C@@H](C)[C@H]2O[C@H]([C@H](C)[C@H]3O[C@@]4(C)[C@@H](NC1=O)C(=O)c1c(O)c(C)c(O)c5c1C4(O)[C@H]([C@@H]3C)[C@@](C)(O)C5=O)[C@H](C)[C@H](O)[C@@H]2C; InChIKey WMJXJEAVNOXXGC-BAHUOWDZSA-N; MetaCyc CPD-21916
ansavaricin D (cpd48331): formula C40H52NO15, charge -1, mass 787.856; SMILES COC(=O)[C@@H]1[C@H](O)[C@H](C)[C@H](O)[C@H](C)/C=C\C=C(/C)C(=O)NC2=C(OC(C)=O)C(C)(OC)c3c(c([O-])c(C)c(O)c3C2=O)C(=O)/C(C)=C/[C@@](C)(O)[C@H](O)[C@@H](C)[C@H]1O; InChIKey SRCLPEMZDIGENJ-VTQZRTJZSA-M; MetaCyc CPD-21914
protostreptovaricin V (cpd48332): formula C35H44NO9, charge -1, mass 623.742; SMILES CC1=C2NC(=O)/C(C)=C/C=C\[C@@H](C)[C@H](O)[C@@H](C)[C@@H](O)C[C@H](O)[C@H](C)[C@H](O)[C@H](C)/C=C(/C)C(=O)c3c([O-])c(C)cc(c3C1=O)C2=O; InChIKey HTLHRKZVFGSCIY-VUCJVVSXSA-M; MetaCyc CPD-21863
streptovaricin J (cpd48334): formula C42H53NO15, charge 0, mass 811.878; SMILES C=c1c2c(O)c3c(O)c(C)c4c(c3c1OC(C)=O)=C(OCO4)/C(C)=C\[C@](C)(O)[C@@H](O)[C@@H](C)[C@@H](O)[C@H](C(=O)OC)[C@H](O)[C@H](C)[C@@H](OC(C)=O)[C@H](C)/C=C\C=C(/C)C(=O)N2; InChIKey LZABOZUQWBJCBY-LSWMSPDASA-N; MetaCyc CPD-21854
24-demethoxycarbonyl-24methylstreptovaricin G (cpd48335): formula C39H51NO13, charge 0, mass 741.831; SMILES C=c1c2c(O)c3c(O)c(C)c4c(c3c1OC(C)=O)=C(OCO4)/C(C)=C\[C@](C)(O)[C@@H](O)[C@@H](C)[C@@H](O)[C@H](C)[C@H](O)[C@H](C)[C@@H](O)[C@@](C)(O)/C=C\C=C(/C)C(=O)N2; InChIKey HHNFQUKYLDHSKR-KALBCGFASA-N; MetaCyc CPD-21896; reaction: O2 + 2 H+ + 2 Reduced-ferredoxins + 24-demethoxycarbonyl-24-methylstreptovaricin C <=> H2O + 2 Oxidized-ferredoxins + 24-demethoxycarbonyl-24methylstreptovaricin G (rxn57721)
ansavaricin B (cpd48336): formula C37H43NO11, charge 0, mass 677.747; SMILES C=c1c(NC(=O)/C(C)=C/C=C\[C@@H](C)[C@H]2O[C@H]3C(=C[C@@H]2C)C(=O)O[C@@H](C(C)(O)/C=C(\C)C(=O)OC)[C@H]3C)c(O)c2c(O)c(=C)c(O)cc2c1O; InChIKey JTDIOUREOUOFRM-PEESCFGISA-N; MetaCyc CPD-21913
streptovaricin F (cpd48337): formula C39H47NO14, charge 0, mass 753.799; SMILES C=c1c2c(O)c3c(O)c(C)c4c(c3c1OC(C)=O)=C(OCO4)/C(C)=C\[C@](C)(O)[C@@H](O)[C@@H](C)[C@@H](O)[C@H]1C(=O)OC(C(C)[C@@H]1O)[C@@](C)(O)/C=C\C=C(/C)C(=O)N2; InChIKey BOZZJKXLEHNLEG-QODRHMAWSA-N; MetaCyc CPD-21857
28-dehydroxystreptovaricin F (cpd48338): formula C39H47NO13, charge 0, mass 737.799; SMILES C=c1c2c(O)c3c(O)c(C)c4c(c3c1OC(C)=O)=C(OCO4)/C(C)=C\[C@@H](C)[C@@H](O)[C@@H](C)[C@@H](O)[C@H]1C(=O)OC(C(C)[C@@H]1O)[C@@](C)(O)/C=C\C=C(/C)C(=O)N2; InChIKey IXBMHOHOVPELSD-CMAAPBOLSA-N; MetaCyc CPD-21904